Lipid IV(A) biosynthesis in Pseudoalteromonas atlantica (strain T6c / ATCC BAA-1087)

Class: Glycolipid biosynthesis

Sub-pathway: lipid IV(A) from (3R)-3-hydroxytetradecanoyl-[acyl-carrier-protein] and UDP-N-acetyl-alpha-D-glucosamine
Step 2 of 6: UDP-3-O-acyl-N-acetylglucosamine deacetylase, gene lpxC (Patl_3513), UniProt Q15Q23, EC 3.5.1.108
  a UDP-3-O-[(3R)-3-hydroxyacyl]-N-acetyl-alpha-D-glucosamine + H2O = a UDP-3-O-[(3R)-3-hydroxyacyl]-alpha-D-glucosamine + acetate [RHEA:67816]
  Cofactors: Zn(2+)
  Function: Catalyzes the hydrolysis of UDP-3-O-myristoyl-N-acetylglucosamine to form UDP-3-O-myristoylglucosamine and acetate, the committed step in lipid A biosynthesis.
  Evidence for the pathway: by sequence model
Step 6 of 6: Tetraacyldisaccharide 4'-kinase, gene lpxK (Patl_1781), UniProt Q15UY6, EC 2.7.1.130
  a lipid A disaccharide + ATP = a lipid IVA + ADP + H(+) [RHEA:67840]
  Evidence for the pathway: by sequence model
